Organism: Arabidopsis thaliana

Ligands in cell-cell communication lists:
XTH2 (Xyloglucan endotransglucosylase/hydrolase protein 2): listed by PlantPhoneDB; from interactome2.0

Receptor: ABCG40
Protein name: ABC transporter G family member 40